# Switch-associated protein 70 (gene SWAP70, UniProt Q9UH65, HMDBP11474, locus 11p15); also called SWAP-70

Organism: Homo sapiens
Location: Cell membrane; Nucleus; Cytoplasm; Cell projection; lamellipodium
General function: Involved in calcium ion binding
Specific function: Phosphatidylinositol 3,4,5-trisphosphate-dependent guanine nucleotide exchange factor (GEF) which, independently of RAS, transduces signals from tyrosine kinase receptors to RAC. It also mediates signaling of membrane ruffling. Regulates the actin cytoskeleton as an effector or adapter protein in response to agonist stimulated phosphatidylinositol (3,4)-bisphosphate production and cell protrusion
Domains: PH (PF00169)

## Associated metabolites
Guanosine triphosphate; Guanosine diphosphate; Guanosine monophosphate

## References
PMID 15489334, PMID 9734811, PMID 10681448, PMID 11726218, PMID 12925760